Organism: Homo sapiens
Source: UniProt keyword, keyword

Members (19):
1. AHCY, AHCYL1, AHCYL2, ALDH1L1, ALDH1L2, DHFR, DHFR2, FPGS, MAT1A, MAT2A, MAT2B, MTHFD1, MTHFD1L, MTHFD2, MTHFD2L, SFXN1, SFXN3, SHMT1, SHMT2

Category: One-carbon metabolism